Organism: Escherichia coli K-12 MG1655
EC: 1.17.98.4
General function: Involved in formate dehydrogenase (NAD+) activity
Specific function: Decomposes formic acid to hydrogen and carbon dioxide under anaerobic conditions in the absence of exogenous electron acceptors

## Pathways
Glyoxylate and dicarboxylate metabolism (ec00630); Metabolic pathways (eco01100); Methane metabolism (ec00680); Microbial metabolism in diverse environments (ec01120)

## Reactions
Formic acid + NAD => Carbon dioxide + NADH (PMID 22102590)
Formic acid + an oxidized electron acceptor + Hydrogen ion => Carbon dioxide + a reduced electron acceptor
Formic acid + acceptor => Carbon dioxide + reduced acceptor

## Metabolites
Carbon dioxide; Formic acid; Hydrogen (gas); Hydrogen ion; NAD; NADH

## Gene Ontology
Component: formate dehydrogenase complex; macromolecular complex; protein complex
Function: binding; catalytic activity; cation binding; electron carrier activity; formate dehydrogenase activity; ion binding; metal ion binding; molybdenum ion binding; oxidoreductase activity; oxidoreductase activity, acting on the aldehyde or oxo group of donors; oxidoreductase activity, acting on the aldehyde or oxo group of donors, NAD or NADP as acceptor; transition metal ion binding
Process: carboxylic acid metabolic process; cellular metabolic process; formate metabolic process; metabolic process; monocarboxylic acid metabolic process; organic acid metabolic process; oxidation reduction; oxoacid metabolic process

## References
PMID 2211698, PMID 8265357, PMID 9278503, PMID 9036855, PMID 16738553, PMID 2941757

Protein: Formate dehydrogenase H (fdhF, b4079, UniProt P07658); also called Formate dehydrogenase-H subunit alpha, FDH-H, Formate-hydrogen-lyase-linked, selenocysteine-containing polypeptide